MNXR179735: galactoside 2-alpha-L-fucosyltransferase / xyloglucan alpha-(1,2)-fucosyltransferase (FUT1) (FT1)

Reaction: GDP (MNXM1103285) + G00079 (MNXM9286) = GDP-L-fucose (MNXM1106004) + Monofucosyllactoisooctaosylceramide (MNXM736118)
Not balanced or not checked.
Compounds:
- GDP (MNXM1103285; chebi:58189), C10H12N5O11P2, charge -3, SMILES NC1=NC2=C(N=CN2[C@@H]2O[C@H](COP(=O)([O-])OP(=O)([O-])[O-])[C@@H](O)[C@H]2O)C(=O)N1
- G00079 (MNXM9286; keggG:G00079)
- GDP-L-fucose (MNXM1106004; seedM:cpd00272), C16H23N5O15P2, charge -2, SMILES C[C@@H]1O[C@@H](OP(=O)([O-])OP(=O)([O-])OC[C@H]2O[C@@H](N3C=NC4=C3N=C(N)NC4=O)[C@H](O)[C@@H]2O)[C@@H](O)[C@H](O)[C@@H]1O
- Monofucosyllactoisooctaosylceramide (MNXM736118; seedM:cpd21655)
EC numbers: 2.4.1.69 (type 1 galactoside alpha-(1,2)-fucosyltransferase)

The same reaction in each source database:
- ModelSEED rxn31299 (galactoside 2-alpha-L-fucosyltransferase / xyloglucan alpha-(1,2)-fucosyltransferase (FUT1) (FT1); R_R06086_c): GDP-L-fucose + Monofucosyllactoisooctaosylceramide = GDP + G00079
